MNXR161250: Phospholipid: diacylglycerol acyltransferase (16:1(9Z)/20:5(5Z,8Z,11Z,14Z,17Z)/22:6(4Z,7Z,10Z,13Z,16Z,19Z))

Reaction: 1,2-Diacyl-sn-glycerol(16:1(9Z)/20:5(5Z,8Z,11Z,14Z,17Z)) + Phosphatidylcholine(22:6(4Z,7Z,10Z,13Z,16Z,19Z)/22:6(4Z,7Z,10Z,13Z,16Z,19Z)) = 1-22:6(4Z,7Z,10Z,13Z,16Z,19Z)-2-lysophosphatidylcholine + Triacylglycerol (16:1(9Z)/20:5(5Z,8Z,11Z,14Z,17Z)/22:6(4Z,7Z,10Z,13Z,16Z,19Z))
Not balanced or not checked.
Compounds:
- 1,2-Diacyl-sn-glycerol(16:1(9Z)/20:5(5Z,8Z,11Z,14Z,17Z)) (MNXM1091529; biggM:12dgr1619Z205n3)
- Phosphatidylcholine(22:6(4Z,7Z,10Z,13Z,16Z,19Z)/22:6(4Z,7Z,10Z,13Z,16Z,19Z)) (MNXM1093808; biggM:pc226n3)
- 1-22:6(4Z,7Z,10Z,13Z,16Z,19Z)-2-lysophosphatidylcholine (MNXM1091655; biggM:1agpc226)
- Triacylglycerol (16:1(9Z)/20:5(5Z,8Z,11Z,14Z,17Z)/22:6(4Z,7Z,10Z,13Z,16Z,19Z)) (MNXM1094211; biggM:tag1619Z205n3226n3)

The same reaction in each source database:
- BiGG PLDAGAT_HDE_EPA_DHA_PC_7_c (Phospholipid: diacylglycerol acyltransferase (16:1(9Z)/20:5(5Z,8Z,11Z,14Z,17Z)/22:6(4Z,7Z,10Z,13Z,16Z,19Z))): 1-22:6(4Z,7Z,10Z,13Z,16Z,19Z)-2-lysophosphatidylcholine + Triacylglycerol (16:1(9Z)/20:5(5Z,8Z,11Z,14Z,17Z)/22:6(4Z,7Z,10Z,13Z,16Z,19Z)) = 1,2-Diacyl-sn-glycerol(16:1(9Z)/20:5(5Z,8Z,11Z,14Z,17Z)) + Phosphatidylcholine(22:6(4Z,7Z,10Z,13Z,16Z,19Z)/22:6(4Z,7Z,10Z,13Z,16Z,19Z))
